gabTD
Bacillus subtilis 168, DBTBS 4.1

Genes; Synonyms; Direction; Genome position; function, COG ID and conserved groups, where given
gabT; ycnG; +; 441571..442881; COG0160E; gabT-BAC
gabD; ycnH; +; 442950..444338; COG1012C; gabD-BAC
Operon evidence: lacZ gene fusion to gabT and gabTD; 5' primer extension analysis of the downstream glcU-gdh operon; Northern blotting (2.6 kb transcript)
Reference: Belitsky BR & Sonenshein AL (2002), BSORF
Comments: The lacZ fusions showed that an internal promoter (sigma factor unknown) exists between gabT and gabD. The Northern blotting results in BSORF only showed the gabTD transcript.
Binding factor
Regulation; Location; Absolute position; Binding seq.(cis-element); Experimental evidence
GabR; Positive; ND; ND; ND
Belitsky BR & Sonenshein AL (2002): PE SDM
SigA; Promoter; -39:+18; 441504..441560; TTGGTACTTTTCATCATACCAAAGAGAAGTCAGAATGATAAGAAAATACCGACAGGG
Belitsky BR & Sonenshein AL (2002): PE
SigB; Promoter; -37:+4; 442756..442796; AACGGATTACTTTTGCTGACAGCGGGAATTAACGGTAATAT
Petersohn A, et al. (1999): HB PE
Terminator sequence; Absolute position; Position from stop codon; Free energy [kcal/mol]
Downstream of
CCTGAGAGCTGCCGGATTTTCCGGCAGCTCTTTTTGTGTTCCGGC >>>>>>>>>>> <<<<<<<<<<<
gabD
